Receptor: Fpr-rs4
Organism: Mus musculus
Protein name: Formyl peptide receptor-related sequence 4

Ligands in cell-cell communication lists:
1. 15-Epi-lipoxin A4: listed by MEBOCOST; metabolite receptor
2. Anxa1 (Annexin A1): listed by CellChatDB v2; ANNEXIN signalling; secreted signaling; PMID 33082511
3. LXA4 (made or released through Alox12): listed by CellChatDB v2; LXA4 signalling; non-protein signaling; PMID 33082511
4. LXA4 (made or released through Alox5+Alox5ap+Ltc4s): listed by CellChatDB v2; LXA4 signalling; non-protein signaling; PMID 33082511
5. Lipoxin A4: listed by MEBOCOST; metabolite receptor